Curated chemical-gene interactions, Comparative Toxicogenomics Database
Organism: Rattus norvegicus

Effects on cell and tissue processes:
- [lard affects regulation of fatty acid metabolic process] which results in decreased abundance of the compound, in Mammary Glands, Animal (PMID 26115784)

Compound: heneicosanoic acid (MeSH C517970)
